Causal activity model. Organism: Danio rerio.

1. activity of asxl1 [mutant phenotype: PMID 33483612]
   is causally upstream of or within regulation of neutrophil differentiation [mutant phenotype: PMID 33483612]

2. activity of asxl1 [mutant phenotype: PMID 33483612]
   is causally upstream of or within monocyte proliferation [mutant phenotype: PMID 33483612]

Gene products: asxl1

Model: Regulation of neutrophil differentiation enabled by asxl1 Drer